A human disease entry

Genes:
* WLS (Wnt ligand secretion mediator)

Name of this disease: Zaki syndrome
KEGG disease H02638
Category: Congenital malformation

Zaki syndrome is a novel structural syndrome characterized by multiorgan defects, including microcephaly, facial dysmorphism, foot syndactyly, renal agenesis, alopecia, iris coloboma, and heart defects. Mutations in WLS which encodes the Wnt ligand secretion mediator have been identified.

Classification:
* Human diseases in ICD-11 classification > 20 Developmental anomalies > Multiple developmental anomalies or syndromes > LD2F  Syndromes with multiple structural anomalies, without predominant body system involvement

Cross-references:
* ICD-11: LD2F.Y
* OMIM: 619648

References:
* Chai G et al. A Human Pleiotropic Multiorgan Condition Caused by Deficient Wnt Secretion. N Engl J Med 385:1292-1301 (2021) doi:10.1056/NEJMoa2033911
